References for The MceB Immunity Protein (MceB) Family (TC 9.B.81)

Lagos, R., J.E. Villanueva, and O. Monasterio. (1999). Identification and properties of the genes encoding microcin E492 and its immunity protein. J. Bacteriol. 181: 212-217.
Bieler, S., F. Silva, C. Soto, and D. Belin. (2006). Bactericidal activity of both secreted and nonsecreted microcin E492 requires the mannose permease. J. Bacteriol. 188: 7049-7061.
Lagos, R., M. Baeza, G. Corsini, C. Hetz, E. Strahsburger, J.A. Castillo, C. Vergara, and O. Monasterio. (2001). Structure, organization and characterization of the gene cluster involved in the production of microcin E492, a channel-forming bacteriocin. Mol. Microbiol. 42: 229-243.